# References for The H+ Extruding F420 Dehydrogenase (FPO) Complex Family (TC 3.D.13)

Mand, T.D. and W.W. Metcalf. (2019). Energy Conservation and Hydrogenase Function in Methanogenic Archaea, in Particular the Genus. Microbiol. Mol. Biol. Rev. 83:.